Phenol
Oryctolagus cuniculus, Comparative Toxicogenomics Database, MeSH D019800

Interactions in context:
- CAT protein inhibits the reaction [CYP2B4 protein results in increased chemical synthesis of Phenol] (PMID 6305935)
- CAT protein inhibits the reaction [[CYP2B4 protein results in increased metabolism of Benzene] which results in increased abundance of Phenol] (PMID 6305935)
- catechol inhibits the reaction [[CYP2B4 protein results in increased metabolism of Benzene] which results in increased abundance of Phenol] (PMID 6305935)
- CYP2B4 protein results in increased chemical synthesis of Phenol (PMID 6305935)
- [CYP2B4 protein results in increased metabolism of Benzene] which results in increased abundance of Phenol (PMID 6305935)
- Dimethyl Sulfoxide inhibits the reaction [[CYP2B4 protein results in increased metabolism of Benzene] which results in increased abundance of Phenol] (PMID 6305935)
- Mannitol inhibits the reaction [[CYP2B4 protein results in increased metabolism of Benzene] which results in increased abundance of Phenol] (PMID 6305935)
